FMP42 (SGD:S000004834)
GO-CAM causal activity model. Organism: Saccharomyces cerevisiae S288C.

Annotated activities:
- FMP42 has no recorded biological process [GO_REF:0000015]
- FMP42 has no recorded molecular function [GO_REF:0000015]
Other statements:
- FMP42 (located in fungal-type vacuole membrane) [PMID 26928762]
- FMP42 (located in fungal-type vacuole) [PMID 14562095]
- FMP42 (located in mitochondrion) [PMID 14576278]